Pathway: pentose phosphate pathway
Organism: Nitrosococcus oceani (strain ATCC 19707 / BCRC 17464 / JCM 30415 / NCIMB 11848 / C-107)

Class: Carbohydrate degradation

Sub-pathway: D-ribose 5-phosphate from D-ribulose 5-phosphate (non-oxidative stage)
Step 1 of 1: Ribose-5-phosphate isomerase A, gene rpiA (Noc_2667), UniProt Q3J7S6, EC 5.3.1.6
  aldehydo-D-ribose 5-phosphate = D-ribulose 5-phosphate [RHEA:14657]
  Evidence for the pathway: by sequence model
